Ortholog: 16S rRNA (guanine1516-N2)-methyltransferase
KEGG ortholog K15984
Symbol: rsmJ
EC: 2.1.1.242

Functional classification
KEGG Orthology (KO) > Brite Hierarchies > Protein families: genetic information processing > Ribosome biogenesis
Enzymes > 2. Transferases > 2.1  Transferring one-carbon groups > 2.1.1  Methyltransferases > 2.1.1.242  16S rRNA (guanine1516-N2)-methyltransferase
Ribosome biogenesis > Prokaryotic type > rRNA modification factors > 16S rRNA modification factors

Genes in model organisms
Escherichia coli K-12 MG1655: rsmJ
Pseudomonas aeruginosa PAO1: PA3680

Cross-references
COG: COG0500
GO: 0036308

References
Basturea GN et al. YhiQ is RsmJ, the methyltransferase responsible for methylation of G1516 in 16S rRNA of E. coli. J Mol Biol 415:16-21 (2012) PMID:22079366
